Relations of Homo sapiens SULT1C2 in Comparative Toxicogenomics Database, through Pathway Commons
Pathway Commons computed the links between genes from records about chemicals. Many just mean that two genes share a chemical or a treatment in the cited papers.

SULT1C2 catalyses a step that follows the step catalysed by CYP2E1 [PMID 15051535, 17433394].
SULT1C2 controls consumption of 2-naphthylamine [PMID 17433394]; N-hydroxy-4-aminobiphenyl [PMID 17433394]; caffeic acid [PMID 17433394]; catechol [PMID 17433394].
SULT1C2 has its expression controlled by NOG [PMID 27188386].
SULT1C2 is affected by 17beta-estradiol [PMID 23019147]; 2,3,7,8-tetrachlorodibenzodioxine [PMID 20106945, 21215274, 28922406]; 5-azacytidine [PMID 19194470]; Arsenic Trioxide [PMID 26705709]; L-ascorbic acid [PMID 17639512]; Manganese [PMID 17175027]; N,N-diethyl-m-toluamide [PMID 27091632]; Resveratrol [PMID 22096581]; aflatoxin B1 [PMID 20106945, 27153756]; all-trans-retinoic acid [PMID 21934132]; aristolochic acid A [PMID 33212167]; belinostat [PMID 26272509, 27188386]; benzo[a]pyrene [PMID 20106945, 22316170, 26238291, 27901495, 32234424]; butanal [PMID 26079696]; calcitriol [PMID 21592394, 27107558]; chenodeoxycholic acid [PMID 27174168]; copper(II) sulfate [PMID 19549813]; cyclosporin A [PMID 20106945, 25562108, 27989131]; dorsomorphin [PMID 27188386]; enilconazole [PMID 32201337]; entinostat [PMID 26272509, 27188386]; fipronil [PMID 23962444, 27091632]; manganese(II) chloride [PMID 17175027]; methotrexate [PMID 24449571]; panobinostat [PMID 26272509, 27188386].
SULT1C2 is affected by paracetamol [PMID 29067470]; pentanal [PMID 26079696]; perfluorononanoic acid [PMID 32588087]; permethrin [PMID 37047231]; phenylmercury acetate [PMID 26272509, 27188386]; quercetin [PMID 17639512, 21632981]; silicon dioxide [PMID 25895662]; testosterone [PMID 21592394]; trichostatin A [PMID 24935251, 26272509, 27188386]; tris(2-butoxyethyl) phosphate [PMID 29024780]; urethane [PMID 28818685]; valproic acid [PMID 23179753, 23527032, 24383497, 24935251, 25979313, 26272509 and 3 more]; vorinostat [PMID 26272509, 27188386].